Emetine
Homo sapiens, Comparative Toxicogenomics Database, MeSH D004640

Emetine results in decreased expression of protein:
- CCL2, CCL3, CCL4, CCL5, CXCL8, VEGFA (PMID 20116850)
- MAPT (PMID 16930453)

Emetine results in decreased activity of protein:
- MMP2, MMP9 (PMID 26332055)
- TGFB1 (PMID 31652400)

Emetine results in decreased expression of mRNA:
- MMP2, MMP9, RECK (PMID 26332055)

Emetine results in decreased phosphorylation of protein:
- MAPK1, MAPK3 (PMID 26332055)

Emetine results in decreased expression of protein modified form:
- IL6R (PMID 20116850)

Emetine results in increased degradation of protein:
- MYCN (PMID 37246217)

Emetine results in increased cleavage of protein:
- PARP1 (PMID 21256112)

Interactions in context:
- Emetine inhibits the reaction [sodium arsenite affects the localization of AKAP9 protein] (PMID 19073175)
- Emetine binds to and results in decreased activity of AR protein (PMID 25752796)
- Emetine inhibits the reaction [sodium arsenite affects the localization of CAPRIN1 protein] (PMID 19073175)
- Emetine inhibits the reaction [sodium arsenite affects the localization of CCAR1 protein] (PMID 19073175)
- Emetine binds to and results in decreased activity of ESR1 protein (PMID 25752796)
- Emetine binds to and results in decreased activity of ESR2 protein (PMID 25752796)
- IGF2BP1 protein affects the reaction [Emetine results in increased degradation of MYCN protein] (PMID 37246217)
- MAPK14 mutant form inhibits the reaction [Emetine results in decreased phosphorylation of MAPK1 protein] (PMID 26332055)
- Emetine results in increased phosphorylation of and results in increased activity of MAPK14 protein (PMID 16364386)
- MAPK14 mutant form inhibits the reaction [Emetine results in decreased activity of MMP2 protein] (PMID 26332055)
- MAPK14 mutant form inhibits the reaction [Emetine results in decreased activity of MMP9 protein] (PMID 26332055)
- MAPK14 mutant form inhibits the reaction [Emetine results in decreased phosphorylation of MAPK3 protein] (PMID 26332055)
- Emetine inhibits the reaction [pregna-4,17-diene-3,16-dione results in decreased activity of NR1H4 protein] (PMID 25257666)
- Emetine binds to and results in decreased activity of PGR protein (PMID 25752796)
- Emetine binds to and results in decreased activity of THRA protein (PMID 25752796)
- Emetine binds to and results in decreased activity of THRB protein (PMID 25752796)

Effects on cell and tissue processes:
- Emetine results in decreased canonical Wnt signaling pathway, in HEK293 Cells (PMID 31652400)
- Emetine results in increased cell death, in Myeloid Cells, Cell Line, Tumor (PMID 20116850)
- Emetine results in increased cell death, in Lung, Cell Line, Tumor (PMID 26332055)
- Emetine results in decreased cell migration, in Lung, Cell Line, Tumor (PMID 26332055)
- Emetine results in decreased cell population proliferation, in Lung, Cell Line, Tumor (PMID 26332055)
- Emetine affects the reaction [AGO2 protein results in increased mRNA 3'-UTR binding], in HEK293 Cells (PMID 23824327)
- Emetine affects the reaction [AGO2 protein results in increased mRNA 5'-UTR binding], in HEK293 Cells (PMID 23824327)
- Emetine results in decreased viral entry into host cell, in Liver, Cell Line, Tumor (PMID 30918074)
